glycolate and glyoxylate degradation II (MetaCyc pathway)

2 reactions in ModelSEED biochemistry, ordered through shared intermediates.

1. CoA + H+ + L-Malate <=> H2O + Acetyl-CoA + Glyoxalate
  acetyl-CoA:glyoxylate C-acetyltransferase (thioester-hydrolysing, carboxymethyl-forming), rxn00330; EC 2.3.3.9, 4.1.3.2; dG'0 8.1 +/- 0.5 kcal/mol (eQuilibrator)
2. Glycolate + Acceptor <=> Glyoxalate + Donor-H2
  glycolate:(acceptor) 2-oxidoreductase, rxn19863; EC 1.1.99.14

Classes: Glycolate Degradation; Alcohol Degradation; Carboxylate Degradation; Degradation/Utilization/Assimilation

Contained in: superpathway of glycol metabolism and degradation